alpha-D-GalNAc-(1->3)-beta-D-Man-(1->4)-beta-D-Glc-(1->3)-alpha-D-GalNAc-PP-Und (cpd47393) in ModelSEED biochemistry

formula C83H136N2O27P2, charge -2, mass 1655.932; SMILES CC(=O)N[C@H]1[C@@H](O[C@@H]2[C@H](O)[C@H](O[C@H]3[C@H](O)[C@@H](O)[C@H](O[C@H]4[C@@H](O)[C@@H](CO)O[C@H](OP(=O)([O-])OP(=O)([O-])OC/C=C(/C)CC/C=C(/C)CC/C=C(/C)CC/C=C(/C)CC/C=C(/C)CC/C=C(/C)CC/C=C(/C)CC/C=C(/C)CC/C=C(\C)CC/C=C(\C)CCC=C(C)C)[C@@H]4NC(C)=O)O[C@@H]3CO)O[C@H](CO)[C@H]2O)O[C@H](CO)[C@H](O)[C@@H]1O; InChIKey SWPJAOJNEOJQBN-BKCRITIRSA-L

Synonyms: N-acetyl-alpha-D-galactosaminyl-(1->3)-beta-D-mannopyranosyl-(1->4)-beta-beta-D-glucopyranosyl-(1->3)-N-acetyl-alpha-D-galactosaminyl-diphospho-ditrans,octacis-undecaprenol

MetaCyc CPD-23925

Formed in:
- UDP-GalNAc + beta-D-Man-(1->4)-beta-D-Glc-(1->3)-alpha-D-GalNAc-PP-Und <=> UDP + H+ + alpha-D-GalNAc-(1->3)-beta-D-Man-(1->4)-beta-D-Glc-(1->3)-alpha-D-GalNAc-PP-Und (rxn58162)
Consumed in:
- UDP-N-acetylglucosamine + alpha-D-GalNAc-(1->3)-beta-D-Man-(1->4)-beta-D-Glc-(1->3)-alpha-D-GalNAc-PP-Und <=> UDP + H+ + alpha-D-GalNAc-(1->3)-[beta-D-GlcNAc-(1->2)]-beta-D-Man-(1->4)-beta-D-Glc-(1->3)-alpha-D-GalNAc-PP-Und (rxn59615)